Organism: Homo sapiens
Assembly: Heterotrimer

Components:
1. IFNA14 (Interferon alpha-14, UniProt P01570), 1 copy
2. IFNAR1 (Interferon alpha/beta receptor 1, UniProt P17181), 1 copy
3. IFNAR2 (Interferon alpha/beta receptor 2, UniProt P48551), 1 copy

Evidence: biological system reconstruction evidence based on paralogy evidence used in manual assertion (ECO:0005546)
References: PMID 30936491, PMID 23046138

Complex: Interferon alpha receptor-ligand complex, IFNA14 variant
Complex Portal accession: CPX-6003
Also called: Type I IFN receptor-ligand complex; Interferon alpha beta receptor-ligand complex; IFNAR complex; Type I interferon receptor-ligand complex

Receptor-ligand complex whose formation is triggered in response to viruses, bacteria or microbial nucleic acids to engage downstream signalling pathways that activate innate and adaptive immune responses. Following complex assembly TYK2 (P29597) and/or members of the JAK family of tyrosine-protein kinases are activated by reciprocal transphosphorylation. Subsequently, they phosphorylate several tyrosine residues in the membrane-distal, intracellular domains of IFNAR1 and IFNAR2, which, in turn, recruit further effector proteins that propagate downstream signalling.

Properties: There are three different types of IFNs (I–III), and the type I IFNs are the largest family. It can be divided into five classes (IFN-alpha, beta, epsilon, kappa and omega), of which IFN-alpha can be further divided into 12 subtypes (IFNA1,2,4,5,6,7,8,10,14,16,17,21). IFNAR1 and IFNAR2 are present as monomers at the plasma membrane of unstimulated cells. Upon stimulus induction (e.g. viral infection), type I IFNs bind IFNAR1 and IFNAR2 triggering the formation of an active signalling complex.

Gene Ontology: type I interferon signaling pathway (GO:0060337); type I interferon receptor activity (GO:0004905); cellular response to virus (GO:0098586); protein tyrosine kinase activity (GO:0004713)